Organism: Homo sapiens

Ligands in cell-cell communication lists:
1. CXCL13 (C-X-C motif chemokine 13): listed by Baccin 2019 (via LIANA), CellCall (via LIANA), CellChatDB (via LIANA), CellChatDB v2, CellPhoneDB (via LIANA), CellPhoneDB v5, CellTalkDB, Cellinker (via LIANA), ConnectomeDB2025, Guide to Pharmacology (via LIANA), HPMR (via LIANA), ICELLNET (via LIANA), ICELLNET v2, Kirouac 2010 (via LIANA), LIANA consensus, LRdb, NicheNet v1, NicheNet v2, OmniPath ligrecextra, Pavlicev 2017, Qiao 2014, Ramilowski 2015, connectomeDB2020, iTALK; CXCL signalling; secreted signaling; KEGG: hsa04060; Signaling by Chemokines; ligand-receptor; Chemokine: CXC; secreted ligand; literature supported; stimulation; cytokine; PMID 24218476, 22633458, 10699158, 9463416, 9486651, 22913878, 28389721
2. CCL16 (C-C motif chemokine 16): listed by CellCall (via LIANA), NicheNet v1, Qiao 2014; predicted
3. CCL3 (C-C motif chemokine 3): listed by CellCall (via LIANA), NicheNet v1, Qiao 2014; predicted
4. CCL4 (C-C motif chemokine 4): listed by CellCall (via LIANA), NicheNet v1, Qiao 2014; predicted
5. CCL5 (C-C motif chemokine 5): listed by CellCall (via LIANA), NicheNet v1, Qiao 2014; predicted
6. AGT (Angiotensinogen): listed by NicheNet v1; predicted
7. ANXA1 (Annexin A1): listed by NicheNet v1; predicted
8. APLN (Apelin): listed by NicheNet v1; predicted
9. APP (Amyloid-beta precursor protein): listed by NicheNet v1; predicted
10. C3 (Complement C3): listed by NicheNet v1; predicted
11. C5 (Complement C5): listed by NicheNet v1; predicted
12. CCL19 (C-C motif chemokine 19): listed by NicheNet v1; predicted
13. CCL20 (C-C motif chemokine 20): listed by NicheNet v1; predicted
14. CCL21 (C-C motif chemokine 21): listed by NicheNet v1; predicted
15. CCL25 (C-C motif chemokine 25): listed by NicheNet v1; predicted
16. CCL27 (C-C motif chemokine 27): listed by NicheNet v1; predicted
17. CCL28 (C-C motif chemokine 28): listed by NicheNet v1; predicted
18. CCL3L3: listed by NicheNet v1; predicted
19. CORT (Cortistatin): listed by NicheNet v1; predicted
20. CXCL10 (C-X-C motif chemokine 10): listed by NicheNet v1; predicted
21. CXCL11 (C-X-C motif chemokine 11): listed by NicheNet v1; predicted
22. CXCL12 (Stromal cell-derived factor 1): listed by NicheNet v1; predicted
23. CXCL16 (C-X-C motif chemokine 16): listed by NicheNet v1; predicted
24. CXCL2 (C-X-C motif chemokine 2): listed by NicheNet v1; predicted
25. CXCL3 (C-X-C motif chemokine 3): listed by NicheNet v1; predicted
26. CXCL5 (C-X-C motif chemokine 5): listed by NicheNet v1; predicted
27. CXCL6 (C-X-C motif chemokine 6): listed by NicheNet v1; predicted
28. CXCL9 (C-X-C motif chemokine 9): listed by NicheNet v1; predicted
29. GAL (Galanin peptides): listed by NicheNet v1; predicted
30. HEBP1 (Heme-binding protein 1): listed by NicheNet v1; predicted
31. INSL5 (Insulin-like peptide INSL5): listed by NicheNet v1; predicted
32. KNG1 (Kininogen-1): listed by NicheNet v1; predicted
33. NMS (Neuromedin-S): listed by NicheNet v1; predicted
34. NMU (Neuromedin-U): listed by NicheNet v1; predicted
35. NPB (Neuropeptide B): listed by NicheNet v1; predicted
36. NPW (Neuropeptide W): listed by NicheNet v1; predicted
37. NPY (Pro-neuropeptide Y): listed by NicheNet v1; predicted
38. PDYN (Proenkephalin-B): listed by NicheNet v1; predicted
39. PENK (Proenkephalin-A): listed by NicheNet v1; predicted
40. PF4 (Platelet factor 4): listed by NicheNet v1; predicted
41. PMCH (Pro-MCH): listed by NicheNet v1; predicted
42. PNOC (Prepronociceptin): listed by NicheNet v1; predicted
43. POMC (Pro-opiomelanocortin): listed by NicheNet v1; predicted
44. PPBP (Platelet basic protein): listed by NicheNet v1; predicted
45. PPY (Pancreatic polypeptide prohormone): listed by NicheNet v1; predicted
46. PYY (Peptide YY): listed by NicheNet v1; predicted
47. RLN3 (Relaxin-3): listed by NicheNet v1; predicted
48. SAA1 (Serum amyloid A-1 protein): listed by NicheNet v1; predicted
49. SST (Somatostatin): listed by NicheNet v1; predicted

Receptor: CXCR5
Protein name: C-X-C chemokine receptor type 5